Sam68-p120GAP complex

Organism: Homo sapiens

Subunits
KH domain-containing, RNA-binding, signal transduction-associated protein 1 (KHDRBS1, UniProt Q07666). Recruited and tyrosine phosphorylated by several receptor systems, for example the T-cell, leptin and insulin receptors. Once phosphorylated, functions as an adapter protein in signal transduction cascades by binding to SH2 and SH3 domain-containing proteins. Role in G2-M progression in the cell cycle. Represses CBP-dependent transcriptional activation apparently by competing with other nuclear factors for binding to CBP. Also acts as a putative regulator of mRNA stability and/or translation rates and mediates mRNA nuclear export. Positively regulates the association of constitutive transport element (CTE)-containing mRNA with large polyribosomes and translation initiation. According to some authors, is not involved in the nucleocytoplasmic export of unspliced (CTE)-containing RNA species according to (PubMed:22253824).
Ras GTPase-activating protein 1 (RASA1, UniProt P20936). Inhibitory regulator of the Ras-cyclic AMP pathway. Stimulates the GTPase of normal but not oncogenic Ras p21; this stimulation may be further increased in the presence of NCK1.